Organism: Homo sapiens
Assembly: Heterodimer

Components:
- SLC30A4 (Probable proton-coupled zinc antiporter SLC30A4, UniProt O14863), 1 copy
- SLC30A1 (Proton-coupled zinc antiporter SLC30A1, UniProt Q9Y6M5), 1 copy

Ligands: Zinc2+ (CHEBI:29105)
Rhea reactions: RHEA:72627
Evidence: physical interaction evidence used in manual assertion (ECO:0000353); intact:EBI-16360021
References: PMID 31471319, PMID 33485965, PMID 25657003

Complex: ZNT1-ZNT4 proton-coupled zinc antiporter complex
Complex Portal accession: CPX-8441
Also called: SLC30A1-SLA30A4 zinc transporter complex

Proton-coupled zinc ion antiporter present in the plasma membrane and required for exporting cytosolic zinc into the extracellular space thus protecting cells from zinc toxicity

Properties: Forms a dimeric structure with four Zn2+ binding sites within each subunit. The transmembrane domain of each subunit undergoes a large structural rearrangement during the transport cycle. When in the inward-facing state, the higher cytosolic pH environment allows for high-affinity Zn2+ binding at the primary Zn2+ binding site. On moving to the outward-facing state, the primary Zn2+ binding site becomes exposed to the low pH environment of the insulin secretory granule and the subsequent protonation of site, most probably on two histidine residues, effectively reduce the Zn2+ affinity and promotes its release.

Gene Ontology: transmembrane transporter complex (GO:1902495); plasma membrane (GO:0005886); antiporter activity (GO:0015297); zinc ion transmembrane transporter activity (GO:0005385); zinc ion binding (GO:0008270)